Regulon: Zur regulon
Species: Erythrobacter sp. NAP1
Database: RegPrecise 3
Biological process: Zinc homeostasis
Effector: Zinc ion, (Zn2+)
Regulator family: FUR
Regulator locus tag: NAP1_13503
Regulog: Zur - Sphingomonadales
Regulator type: Transcription factor
Regulation mode: repressor
Size: 2 genes in 2 operons
Method: comparative genomics reconstruction; positions are relative to the first gene's start codon

Regulated operons:
- omr. Site: ACGTTGTTACATTGTAACGTTAT at -56 (score 5.6). Genes: omr (NAP1_14638): Predicted zinc-regulated TonB-dependent outer membrane transporter.
- tonB2. Site: CAAATGTTATGTTGCAACATTCT at -97 (score 5.8). Genes: tonB2 (NAP1_01425): Ferric siderophore transport system, periplasmic binding protein TonB.
